# Guanine nucleotide-binding protein gamma-beta

Organism: Homo sapiens

## Reactions it takes part in
5-hydroxytryptamine receptor 4 + Guanosine triphosphate => 5-hydroxytryptamine receptor 4 + Guanosine diphosphate + Guanine nucleotide-binding protein gamma-beta + Guanine nucleotide-binding protein alpha; catalysed by Guanine nucleotide-binding protein alpha-beta-gamma

## Subunits
Guanine nucleotide-binding protein G(T) subunit gamma-T1 (GNGT1, UniProt P63211). Guanine nucleotide-binding proteins (G proteins) are involved as a modulator or transducer in various transmembrane signaling systems. The beta and gamma chains are required for the GTPase activity, for replacement of GDP by GTP, and for G protein-effector interaction.
Guanine nucleotide-binding protein G(I)/G(S)/G(T) subunit beta-1 (GNB1, UniProt P62873). Guanine nucleotide-binding proteins (G proteins) are involved as a modulator or transducer in various transmembrane signaling systems. The beta and gamma chains are required for the GTPase activity, for replacement of GDP by GTP, and for G protein-effector interaction.